ubiad1 (ZFIN:ZDB-GENE-030131-3205)
GO-CAM causal activity model. Organism: Danio rerio.

Annotated activities:
- ubiad1 acts causally upstream of or within ubiquinone biosynthetic process [PMID 23374346, PMID 24177291]
- ubiad1 acts causally upstream of or within circulatory system development [PMID 23374346]
- ubiad1 acts causally upstream of or within cellular response to fluid shear stress [PMID 23374346]
- ubiad1 has nitric-oxide synthase activity [PMID 23374346]
- ubiad1 has prenyltransferase activity [PMID 24177291]
Other statements:
- ubiad1 (located in Golgi apparatus) [PMID 23374346]